Arginine biosynthesis II (acetyl cycle)

Organism: Oryza sativa
Source: Plant Reactome R-OSA-1119622; GO: obsolete L-arginine biosynthetic process via ornithine (GO:0042450)

In the arginine biosynthesis II (acetyl cycle), which occurs in all eukaryotic/prokaryotic organisms investigated thus far, the acetyl group from acetyl CoA is transfered to L-glutamate to form N-acetyl glutamate and the acetyl group from N-acetyl ornithine is recycled into glutamate regenerating N-acetyl glutamate. Both these reactions are catalyzed by the bifunctional aminoacid N-acetyl transferase.
Developed by Gramene.org

Parent pathway: Amino acid biosynthesis

Steps in order:

1. Conversion of L-Gln to carbamoyl phosphate
Reaction: L-Gln + 2 ATP + CO2 + 2 H2O → L-Glu + 2 ADP + Pi + CAP
Location: plastid stroma
Enzyme or catalyst: Carbamoyl-phosphate synthase (glutamine-hydrolyzing), carbamoyl-phosphate synthase (glutamine-hydrolyzing) activity (EC 6.3.5.5)
Carbon dioxide is converted into carbamoyl-phosphate by the enzymatic activity of Carbamoyl-phosphate synthase (glutamine-hydrolyzing).
Where:
  L-Gln = L-glutamine zwitterion
  L-Glu = L-glutamate(1-)
  CAP = carbamoyl phosphate
  Carbamoyl-phosphate synthase (glutamine-hydrolyzing) = any of carbamoyl-phosphate synthase (LOC_OS02G47850), Carbamoyl-phosphate synthase
Followed by: step 7
Leads on, in another pathway, to: Conversion of L-Ornithine to L-citrulline (in Arginine biosynthesis); ornithine carbamoyltransferase (in Proline biosynthesis V (from arginine)); ornithine carbamoyltransferase (L-ornithine to L-citrulline) (in Citrulline biosynthesis)

2. L-Glu converts to NAcGlu
Reaction: L-Glu + Ac-CoA → NAcGlu + CoA-SH
Location: plastid stroma
Enzyme or catalyst: Aminoacid-N-acetyltransferase (Os03g0431200), L-glutamate N-acetyltransferase activity, acting on acetyl-CoA as donor (EC 2.3.1.1)
L-glutamate is converted to N-acetyl-L-glutamate by enzymatic activity of amino-acid N-acetyltransferase.
Where:
  Ac-CoA = acetyl-CoA(4-)
  NAcGlu = N-acetyl-L-glutamic acid
  CoA-SH = coenzyme A(4-)
Followed by: step 3

3. Conversion of NAcGlu to N-acetylglutamyl phosphate
Reaction: NAcGlu + ATP → N-acetylglutamyl-phosphate + ADP
Location: plastid stroma
Enzyme or catalyst: Acetylglutamate kinase, acetylglutamate kinase activity (EC 2.7.2.8)
N-acetyl-L-glutamate is converted to N-acetylglutamyl-phosphate by enzymatic activity of acetylglutamate kinase.
Where:
  N-acetylglutamyl-phosphate = N-acetyl-L-gamma-glutamyl phosphate
  Acetylglutamate kinase = any of acetylglutamate kinase (LOC_Os02g44000), acetylglutamate kinase (Os04g0550500)
Followed by: step 4

4. Conversion of N-acetylglutamyl phosphate to N-acetyl-L-glutamate-5-semialdehyde
Reaction: N-acetylglutamyl-phosphate + NADPH → N-acetyl-L-glutamate 5-semialdehyde + NADP+ + Pi
Location: plastid stroma
Enzyme or catalyst: N-acetyl-gamma-glutamyl-phosphate reductase, N-acetyl-gamma-glutamyl-phosphate reductase (NADP+) activity (EC 1.2.1.38)
N-acetylglutamyl-phosphate is converted to N-acetyl-L-glutamate 5-semialdehyde by enzymatic activity of N-acetyl-gamma-glutamyl-phosphate reductase.
Where:
  N-acetyl-L-glutamate 5-semialdehyde = 2-acetamido-5-oxopentanoic acid
  N-acetyl-gamma-glutamyl-phosphate reductase = any of N-acetyl-gamma-glutamyl-phosphate reductase (LOC_Os10g35170), N-acetyl-gamma-glutamyl-phosphate reductase (Os03g0617900)
Followed by: step 5

5. Conversion of L-Glu to N-acetyl-L-ornithine
Reaction: L-Glu + N-acetyl-L-glutamate 5-semialdehyde → N-acetyl-L-ornithine + 2OG
Location: plastid stroma
Enzyme or catalyst: acetylornithine transaminase, aspartate-semialdehyde dehydrogenase (NADP+) activity (EC 1.2.1.11)
N-acetyl-L-glutamate 5-semialdehyde is converted to N-acetyl-L-ornithine by enzymatic activity of acetylornithine aminotransferase.
Where:
  N-acetyl-L-ornithine = N(2)-acetyl-L-ornithine
  2OG = 2-oxoglutarate(2-)
  acetylornithine transaminase = any of acetylornithine transaminase (LOC_Os05g03830), acetylornithine transaminase (LOC_Os07g27780)
Followed by: step 6
Leads on, in another pathway, to: Synthesis of L-Ornithine catalyzed by deacetylase (in Arginine biosynthesis)

6. Synthesis of L-Ornithine catalyzed by acetyltransferase
Reaction: N-acetyl-L-ornithine + L-Glu → L-Orn + NAcGlu
Location: plastid stroma
Enzyme or catalyst: Glutamate-N-acetyltransferase (Os03g0279400), L-glutamate N-acetyltransferase activity, acting on acetyl-L-ornithine as donor (EC 2.3.1.35)
N-acetyl-L-orchithine reacts with L-glutamate to create N-acetyl-L-glutamate and L-ornithine due to the enzymatic activity of Glutamate N-acetyltransferase.
Where:
  L-Orn = L-ornithinium(1+)
Followed by: step 7
Leads on, in another pathway, to: Conversion of L-Ornithine to L-citrulline (in Arginine biosynthesis); ornithine carbamoyltransferase (in Proline biosynthesis V (from arginine)); ornithine carbamoyltransferase (L-ornithine to L-citrulline) (in Citrulline biosynthesis)

7. Ornithine carbamoyltransferase
Reaction: L-Orn + CAP → L-Cit + Pi
Location: plastid stroma
Enzyme or catalyst: ornithine carbamoyltransferase (LOC_OS02G47590) (Os02g0704800) [cytosol], ornithine carbamoyltransferase activity (EC 2.1.3.3)
L-ornithine reacts with carbamoyl-phosphate to create citrulline due to the enzymatic activity of Ornithine carbamoyltransferase.
Where:
  L-Cit = L-citrulline zwitterion

8. Conversion of L-citrulline to L-argininosuccinate
Reaction: L-Asp + L-Cit + ATP → N-(L-Arginino)succinate + PPi + adenosine 5'-monophosphate
Location: plastid stroma
Enzyme or catalyst: Argininosuccinate synthase, argininosuccinate synthase activity (EC 6.3.4.5)
Citrulline is converted into L-arginino-succinate by the enzymatic activity of Argininosuccinate synthase.
Where:
  L-Asp = L-aspartate(1-)
  N-(L-Arginino)succinate = (N(omega)-L-arginino)succinate(1-)
  Argininosuccinate synthase = any of argininosuccinate synthase (Os12g0235800), argininosuccinate synthase (LOC_OS11G19770)
Follows, from another pathway: Conversion of L-Ornithine to L-citrulline (in Arginine biosynthesis)
Followed by: step 9

9. Synthesis of Arginine from L-argininosuccinate
Reaction: N-(L-Arginino)succinate → L-Arg + FUMA
Location: plastid stroma
Enzyme or catalyst: argininosuccinate lyase (Os03g0305500), argininosuccinate lyase activity (EC 4.3.2.1)
L-arginino-succinate is converted into L-arginine by enzymatic activity of Argininosuccinate lyase.
Where:
  L-Arg = L-argininium(1+)
  FUMA = fumarate(1-)
Leads on, in another pathway, to: arginase (in Citrulline biosynthesis); Conversion of arginine to ornithine (in Arginine degradation)

Genes (14): CARB, LOC_OS02G47850, LOC_OS11G19770, LOC_Os02g44000, LOC_Os05g03830, LOC_Os07g27780, LOC_Os10g35170, Os02g0704800, Os03g0279400, Os03g0305500, Os03g0431200, Os03g0617900, Os04g0550500, Os12g0235800